One subsystem of Staphylococcus aureus N315 (BioModels MODEL2007150001), a genome-scale metabolic model of Staphylococcus aureus: 5 reactions.
The model assigns no subsystems; reactions are grouped by the KEGG pathway of their KEGG reaction, so a group may be only a fragment of its pathway.

1. cis-2-Methyl-5-isopropylhexa-2,5-dienoyl-CoA hydro-lyase, EC 4.2.1.17
   cis-2-Methyl-5-isopropylhexa-2,5-dienoyl-CoA + H2O <-> 3-Hydroxy-2,6-dimethyl-5-methylene-heptanoyl-CoA  (cytosol)

2. trans-2-Methyl-5-isopropylhexa-2,5-dienoyl-CoA hydro-lyase, EC 4.2.1.17
   trans-2-Methyl-5-isopropylhexa-2,5-dienoyl-CoA + H2O <-> 3-Hydroxy-2,6-dimethyl-5-methylene-heptanoyl-CoA  (cytosol)

3. 3-Isopropylbut-3-enoyl-CoA thioesterase, EC 3.1.2.-
   3-Isopropylbut-3-enoyl-CoA + H2O <-> 3-Isopropyl-3-butenoic acid + CoA  (cytosol)

4. alpha-Pinene monooxygenase, EC 1.14.-.-
   alpha-Pinene + Oxygen + H+ <-> Pinocarveol + H2O  (cytosol)

5. alpha-Pinene dehydrogenase, EC 1.14.-.-
   alpha-Pinene + Reduced acceptor <-> Myrtenol + H2O + Acceptor  (cytosol)

Subsystem: Limonene and pinene degradation